Curated chemical-gene interactions, Comparative Toxicogenomics Database
Organism: Rattus norvegicus

Interactions in context:
- ACHE protein results in increased hydrolysis of the compound (PMID 22407886)

Compound: Acetylthiocholine (MeSH D000122)
